MNXR118407: syringetin 4'-O-methyltransferase

Reaction: S-adenosyl-L-homocysteine (MNXM1102167) + 3',4',5'-O-trimethylmyricetin (MNXM114344) + 2 H(+) (MNXM1) = S-adenosyl-L-methionine (MNXM1363767) + syringetin (MNXM2733)
Mass and charge balanced.
EC numbers: 2.1.1

The same reaction in each source database:
- MetaCyc RXN-13917 (syringetin 4'-O-methyltransferase): S-adenosyl-L-methionine + syringetin => 3',4',5'-trimethylmyricetin + S-adenosyl-L-homocysteine
- ModelSEED rxn44990 (syringetin 4'-O-methyltransferase): S-Adenosyl-L-methionine + Syringetin = S-Adenosyl-homocysteine + H+ + 3',4',5'-trimethylmyricetin
